Desacetoxymatricarin
KEGG compound C09394
Also called: Leucodin

Properties
Formula: C15H18O3
Exact mass: 246.1256
Mol weight: 246.30

Classification
Phytochemical compounds > Terpenoids > Sesquiterpenoids (C15) > Guaianolide

Cross-references
CAS: 17946-87-1
PubChem: 11585
KNApSAcK: C00003248
NIKKAJI: J15.382F
